MR 2266
organism not stated, Comparative Toxicogenomics Database, MeSH C027247

Interactions in context:
- MR 2266 binds to and results in decreased activity of OPRK1 protein (PMID 8113989)
